GGT7
Organism: Homo sapiens
Identifier: Q9UJ14
Protein name: Glutathione hydrolase 7

Regulation collected from pathway and interaction resources:
Signalling regulators without a cited paper, each acts on GGT7: ATM [SPIKE]
AR (Androgen receptor) regulates transcription of GGT7 [HTRIdb; PMID 20610535]
Binding partners, no direction known: GPR25 [HuRI, IntAct; PMID 25416956, 32296183]; LHFPL5 [HINT, HuRI, IntAct; PMID 25910212, 33961781, 25416956, 31515488, 32296183]; MALL [HuRI, IntAct; PMID 25416956, 32296183]; TMEM242 [HuRI, IntAct; PMID 25416956, 32296183]

Intercellular roles and location: cell surface, intracellular, transmembrane, transmembrane predicted